Text mining of the figure suggests these Homo sapiens genes: CD4, STAT3, ULBP2

Caption: Role of B7-H3 on the plasticity of immune cells in shaping TME. B7-H3 are abnormally high in cancer cells and are inducible in some immune cells like antigen-presenting cells (APCs) and macrophages. TAM (tumor-associated macrophage) is the predominantly occurring immune cell in TME, and B7-H3 receptors are highly expressed on TAM. B7-H3 in the cancer cells drives the phenotypic transformation of M1 to M2 macrophage in the TME, favoring altered immune function and suppression. The autocrine action of TGF-β1 increased the expression of miR155 while downregulating the expression of miR143 in CRC and T-lymphocytes exposed to TGF-β loses their capability to kill neoplastic cells []. Also, TGF-β1 increased the proliferation of immunosuppressive Treg cells. The immunomodulatory action of B7-H3 limits the proliferation and function of CD4+ and CD8+ T-lymphocytes through the inhibition of nuclear factor kappa B (NF-κB). Furthermore, B7-H3 inhibits NK cell antitumor activity. Vδ2T, a subset of T-lymphocytes with increased cancer cell killing capacity [], is attenuated by enhanced expression of B7-H3 molecule expressed on cancer cells via a molecular pathway involving Signal transducer and activator of transcription 3/UL16 binding protein 2 (STAT3/ULBP2) signaling []. B7-H3-induced cytokine (IL-2, IL-6, IL-17) secretion by T-lymphocytes generates a conducive niche for immune suppression /immune evasion favoring CRC progression. Created with BioRender.com
Paper: B7-H3 at the crossroads between tumor plasticity and colorectal cancer progression: a potential target for therapeutic intervention. Elizabeth Varghese, et al. Cancer Metastasis Rev. 2024;43(1):115-133. PMC11016009, F4
Pathway figure: B7-H3 at the crossroads between tumor plasticity and colorectal cancer progression: a potential target for therapeutic intervention
